FNDC9 (Homo sapiens): relations recorded in Comparative Toxicogenomics Database

FNDC9 is affected by aflatoxin B1 [PMID 27153756]; folic acid [PMID 21867686]; fonofos [PMID 22847954]; parathion [PMID 22847954]; terbufos [PMID 22847954]; valproic acid [PMID 29154799].